Redox cycling of a chemical by mitochondria
Key event 2362, AOP-Wiki

Level of organisation: Molecular
Cell type: cell
Organ: organ
Downstream events: Elevated mitochondrial ROS and dysfunction
Taxa (evidence): human (high), rat (high), mice (high)
Life stages: All life stages (high)
Sex: Male (high), Female (high)

Part of:
- Redox cycling of a chemical by mitochondria leads to degeneration of nigrostriatal dopaminergic neurons (AOP 593, as molecular initiating event)

How it works:
Redox cycling is a process of alternate reduction and reoxidation steps. Redox cyclers are compounds capable of undergoing repeated cycles of reduction and oxidation, driving the formation of reactive oxygen species (ROS) such as superoxide (O₂•⁻). (Drechsel et al. 2009; Hassan et al. 1984; Bus et al. 1974) This process begins when a redox cycler accepts a single electron from a biological reductant—often catalyzed by flavoprotein oxidoreductases like NADPH-cytochrome P450 reductase, nitric oxide synthase, or mitochondrial enzymes such as NADH-cytochrome b5 reductase and components of the respiratory chain, particularly complex I (Shimada et al. 1998; Thor et al. 1982). The electron transfer to the redox cycler forms a transient radical intermediate. This radical is highly reactive and quickly donates its extra electron to molecular oxygen, forming superoxide and regenerating the parent compound. Because the parent redox cycler is restored, the cycle can repeat, continuously producing ROS as long as both reductant and oxygen are available (Fig. 1).
Fig. 1. Schematic representation of the mechanism of chemicals redox cycling. (Adapted by permission from Macmilllan Publishers Ltd, Cohen and Doherty, 1987, copyright (1987))
The efficiency and direction of redox cycling depend on the redox potential of the involved species. Redox cyclers typically have highly negative reduction potentials, enabling them to accept electrons from specific cellular reductants and to rapidly reduce oxygen (standard redox potential for O₂/O₂•⁻ ≈ –0.16 V at pH 7) (Drechsel et al. 2009a; Hassan et al. 1984; Bus et al. 1974; Drechsel et al. 2009b; Bus et al. 1984; Sawyer et al. 1981). In animal systems, redox cyclers can drive oxidative stress (Fussell et al. 2011), contributing to toxicological outcomes such as neurodegeneration. Mitochondrial complex I is especially efficient at reducing redox cyclers due to its highly negative redox centers, which matches the redox requirements of these compounds better than other mitochondrial sites like complex III (Castello et al. 2007; Cocheme et al. 2008; Drechsel et al. 2009b)
Redox cyclers are a class of exogenous or endogenous compounds that undergo cyclic one-electron reductions and subsequent reoxidations, facilitating the continuous transfer of electrons from reducing equivalents to molecular oxygen, thereby enhancing the formation of reactive oxygen species (ROS). Within the mitochondrial respiratory chain, particularly at complexes I and III, redox cyclers can substantially amplify ROS production through their molecular interactions with redox-active centers, bypassing normal electron flow and promoting aberrant oxygen reduction. This mechanistic interaction contributes to mitochondrial oxidative stress and cellular injury and is a key feature in the pharmacological activity or toxicity of various quinone-based compounds, including certain chemotherapeutics and environmental toxins.
Fig.2. Chemical redox cycling in mitochondria. Complex I and Complex III start PQ redox cycle in bovine heart and brain mitochondria respectively, while the involvement of outer mitochondrial membrane NADH-oxidoreductase is controversial. OMM: outer mitochondrial membrane, IMM: inner mitochondrial membrane.
Complex I and Redox Cyclers. Complex I (NADH:ubiquinone oxidoreductase) contains multiple redox centers, including flavin mononucleotide (FMN) and a series of iron–sulfur (Fe–S) clusters, which facilitate electron transfer from NADH to ubiquinone (Verkhovskaya et al. 2008; Dutton et al. 1998; Medvedev et al. 2010; Ohnishi et al. 1998). Redox-active compounds, particularly quinones such as paraquat and menadione, interact with complex I by accepting electrons from the reduced FMN or Fe–S centers. Once reduced, these compounds can rapidly donate their acquired electrons to molecular oxygen, generating superoxide (O₂•⁻) in a catalytic cycle independent of normal ETC function. This redox cycling occurs predominantly at the FMN site of complex I, which is accessible to hydrophilic redox cyclers (Cocheme et al. 2009). These molecules effectively compete with endogenous electron acceptors for reduced FMN, diverting electrons toward oxygen rather than to ubiquinone. As a result, the presence of redox cyclers increases the rate of one-electron oxygen reduction, resulting in elevated superoxide formation. Importantly, this mechanism does not require electron flow through the entire ETC, and ROS production can proceed even when downstream complexes are inhibited or collapsed by membrane depolarization (Cocheme et al. 2008; Cocheme et al. 2009).
Complex III and Redox Cyclers. Complex III (ubiquinol:cytochrome c oxidoreductase) is another major site of ROS production under the influence of redox-active molecules. The Q-cycle mechanism of complex III involves the oxidation of ubiquinol at the outer Qo site and the reduction of ubiquinone at the inner Qi site. During this process, a semiquinone intermediate is formed at the Qo site, which can react with oxygen to produce superoxide (Zhang et al. 2007). Lipophilic redox cyclers, such as some synthetic naphthoquinones and anthraquinones, can penetrate the inner mitochondrial membrane and localize at or near the ubiquinone-binding sites. These molecules can either act as artificial substrates for the Qo site or influence the redox state of ubiquinone intermediates by enhancing semiquinone stabilization (Castello et al. 2007). This interaction increases the lifetime and reactivity of the semiquinone intermediate, facilitating superoxide formation. Moreover, redox cyclers may promote the formation of aberrant redox couples that participate in futile cycling, further driving ROS generation. In addition to directly interacting with the redox centers of complex III, redox cyclers may alter the intramembrane redox balance, leading to an over-reduction of the ubiquinone pool. This condition is conducive to reverse electron transport (RET) at complex I, creating a feed-forward loop of ROS amplification involving both complexes.

How it is measured or detected:
Redox cycler detection by EPR:
Electron paramagnetic resonance (EPR) spectroscopy provides a highly sensitive and specific method for detecting paramagnetic intermediates such as semiquinone radicals, thereby offering a direct probe into redox cycling events at the mitochondrial level. Through the application of EPR spectroscopy under controlled oxygen and substrate conditions, it is possible to monitor the formation and stability of these intermediates in situ. EPR spectra typically reveal distinct signal patterns corresponding to different redox states and radical species, allowing for the differentiation between catalytic redox cycling and simple redox reactions. Spin trapping agents may be employed to enhance detection of transient radical species, and temperature control enables the stabilization of labile intermediates.
In the presence of molecular oxygen, the interaction of a redox cycler with O2 leads to the formation of superoxide (·O2-), and concomitant regeneration of the redox cycler. Measurements have therefore be conducted under O2-free conditions. The redox cycler is characterized by the delocalization of the unpaired electron across the conjugated ring system, allowing detection of a distinct EPR spectrum. Reduction can be achieved with sodium dithionite (Drechsel et al. 2009a; Cocheme et al. 2009; Minakata et al. 1988)
Redox cycler detection by spectrophotometry
Electron paramagnetic resonance (EPR) spectroscopy provides a highly sensitive and specific method for detecting paramagnetic intermediates such as semiquinone radicals, thereby offering a direct probe into redox cycling events at the mitochondrial level (Cocheme et al. 2009). Through the application of EPR spectroscopy under controlled oxygen and substrate conditions, it is possible to monitor the formation and stability of these intermediates in situ. EPR spectra typically reveal distinct signal patterns corresponding to different redox states and radical species, allowing for the differentiation between catalytic redox cycling and simple redox reactions. Spin trapping agents may be employed to enhance detection of transient radical species, and temperature control enables the stabilization of labile intermediates.
In the presence of molecular oxygen, the interaction of a redox cycler with O2 leads to the formation of superoxide (·O2-), and concomitant regeneration of the redox cycler (Hassan et al. 1984; Bus et al. 1974; Bus et al. 1984; Drechsel et al. 2009a). Measurements have therefore be conducted under O2-free conditions. The redox cycler is characterized by the delocalization of the unpaired electron across the conjugated ring system, allowing detection of a distinct EPR spectrum. Reduction can be achieved with sodium dithionite (Drechsel et al. 2009a; Cocheme et al. 2009; Minakata et al. 1988).
An example of an EPR spectrum of the PQ•+ radical is shown in Figure 3.
Fig. 3. Detection and quantification of the PQþ radical by EPR spectroscopy. (A) Typical EPR spectrum of the PQþ radical (100 mM; trace (a)) generated in vitro by reduction of PQ2þ with a twofold excess of sodium dithionite. EPR signal of the SO 2 radical present in the dithionite solution (10 mM; trace (b)). Modified after Cocheme and Murphy, 2009 Methods in Enzymology, Copyright (2009)) Cocheme and Murphy, 2009
Redox cycler detection by spectrophotometry
The detection of radical formation within redox cyclers by spectrophotometry relies on the ability to monitor changes in absorbance associated with the generation and stabilization of specific radical intermediates, most commonly semiquinone radicals. These radicals are formed during one-electron redox processes when the redox-active compound cycles between fully oxidized and fully reduced states, and they often exhibit characteristic UV-visible absorption spectra that can be exploited for detection and quantification.
Redox cyclers such as quinones (e.g., menadione, duroquinone) or nitroaromatic compounds can form semiquinone radicals upon single-electron reduction, typically mediated by mitochondrial or cytosolic reductases. The semiquinone radical is a transient species that displays distinct absorbance bands, often in the visible region (e.g., 400–600 nm), depending on the chemical structure of the redox cycler. For instance, the semiquinone form of menadione exhibits an absorption maximum around 430 nm. By recording the absorption spectrum during redox cycling under anaerobic or low-oxygen conditions (to prevent rapid reoxidation), the formation of the radical intermediate can be detected in real time.
The paraquat (PQ•+) radical has an absorption spectrum with a maximum at 603 nm (e = 13.600 M-1cm-1). Experiments can be conducted with isolated mitochondria in an O2-free system (samples purged with nitrogen or argon). An increase in the absorption at 603 nm indicates an elevated formation of PQ•+. Mitochondrial preparations exhibit absorptions in the range of 500 nm – 700 nm. To confirm that the absorbance at 603 nm is based on PQ•+ signal, the samples are scanned from 500-700 nm under anaerobic conditions and subsequently under aerobic conditions. The presence of O2 converts PQ•+ back to PQ2+. The difference spectrum eliminates the influence of mitochondrial absorption Cocheme et al. 2009; Mayhew et al. 1978).
Spectrophotometric detection of these intermediates often requires strict control of experimental conditions, such as oxygen tension, pH, and the presence of reducing agents (e.g., NADH, dithionite) or enzymatic systems (e.g., NADPH:cytochrome P450 reductase). These factors influence the equilibrium between fully oxidized, semiquinone, and fully reduced forms of the compound. By plotting the absorbance as a function of time or reductant concentration, it is possible to infer the kinetics of radical formation and decay, as well as the redox potential and stability of the intermediate species.
In certain cases, differential spectrophotometry (i.e., subtraction of baseline spectra) can enhance the detection of weak or overlapping signals. Furthermore, kinetic analysis of spectral changes can reveal mechanistic aspects of redox cycling, such as disproportionation reactions or the role of molecular oxygen in promoting radical turnover (Thor et al. 1982)

Taxonomic applicability:
Isolated mitochondria, cultured cells and whole organisms like yeast, worms, flies, rodents and plants generate O2° in the presence of redox chemicals like Paraquat mostly increasing mitochondrial oxidative damage (Mason, 1990; Vanfleteren, 1993, Sturz and Culotta, 2002; Van Remmen et al.,2004; Bonilla et al., 2006). Mitochondria as a major site of mitochondrial superoxide production by PQ are supported in rodents, flies and yeast. Thus, mice heterozygous for MnSOD (the isoform of superoxide dismutase locate in the mitochondrial matrix) (Van Remmen et al., 2004) and flies silenced for MnSOD (Kirby et al., 2002) show greater sensitivity to PQ than the control; flies overexpressing catalase in mitochondria are resistant to PQ, whereas enhancement of cytosolic catalase was not protective (Mockett et al., 2003); human peroxiredoxin 5 in mitochondria protects yeast more efficiently against PQ than expression in the cytosol (Tien Nguten-nhu et al., 2003). Complex I has a highly conserved subunit composition in eukaryotes (Cardol, 2011). Fourteen subunits are considered to be the minimal structural requirement for physiological functionality of the enzyme. These units are well conserved between bacterial (E. coli), human (H. sapiens), and bovine (B. Taurus) (Ferguson, 1994; Vogel et al., 2007). However, the complete structure of Complex I is reported to contain between 40 to 46 subunits and the number of subunits differs, depending on the species (Gabaldon 2005; Choi et al., 2008). Complex I is well-conserved across species, from lower organism to mammals. In vertebrates it consists of at least 46 subunits (Hassinen, 2007), including human in which 45 subunits were found (Vogel et al., 2007). Moreover, enzymatic and immunochemical evidence indicate a high degree of similarity between mammalian and fungal counterparts (Lummen, 1998). Mammalian complex I structure (Vogel et al., 2007) and activity is characterised in detail, referring to different human organs including brain. There is also substantial amount of studies performed on human muscles, brain, liver as well as bovine heart (Okun et al., 1999). Yeasts lack Complex I but reduce PQ in dependence on NADPH by intramitochondrial NADPH dehydrogenases (Cocheme and Murphy, 2008). Cytochrome bc1 complexes (Complex III) are found in the plasma membranes of photosynthetic and respiring bacteria and in the inner mitochondrial membrane of all eukaryotic cells (Trumpower, 1990). In all of these species the bc1 complex contain three electron transfer proteins and transfer electrons from a low-potential quinol to a higher-potential c-type cytochrome (Trumpower, 1990). The number of subunits in the bc1 varies between 3 catalytic subunits in some bacteria and 11 subunits in the mitochondrial bc1 (Trumpower, 1990).
Evidence for Chemical Initiation of this Molecular Initiating Event (MIE)
The most studied examples of chemicals that accept an electron from the mitochondrial respiratory chain and undergo redox cycling in dopaminergic neurons are the three bipyridyl herbicides paraquat, diquat and benzyl viologen. Substantial evidence has accumulated in the existing literature suggesting a role for these chemical, and paraquat in particular, and this AOP. Therefore, the redox cycler parquat will be discussed in the context of all KEs identified in this AOP.
Paraquat as a mitochondrial electron acceptor
The cellular toxicity of PQ is essentially due to its redox cycling abilities. Mitochondria are a major source of PQ-induced ROS production in brain (Castello et al., 2007; Figure 2). The early involvement of mitochondria in PQ-induced oxidative stress has been also demonstrated in whole cells overexpressing reduction-oxidation sensitive fluorescent proteins targeted to mitochondria or the cytosol (Rodriguez-Rocha, 2013; Filograna et al., 2016). Both Complex I (Cocheme and Murphy, 2008) and Complex III (Castello et al., 2007; Drechsel and Patel, 2009) have been involved in PQ radicalisation. In Castello et al. (2007), the redox cycle-initiating electrons are accepted from complex III and to a minor part by complex I as inhibition of complex I by rotenone only partially inhibited PQ-induced ROS formation in isolated brain mitochondria or rat midbrain cultures, while PQ-induced ROS formation in these systems was completely blocked after inhibition of complex III by using antimycin A (Castello et al., 2007; Drechsel and Patel, 2009). That complex I is not the major source of electrons triggering PQ toxicity is supported by Choi et al., (2008) who demonstrated that silencing a major component of complex I abolishing its activity does not protect against PQ-dependent dopaminergic cell death. On the other hand, Cocheme and Murphy (2008) demonstrated that PQ accumulates into yeast and bovine heart mitochondrial matrix in dependence on mitochondrial membrane potential. In heart mitochondria, PQ is then reduced mainly by Complex I forming the radical which rapidly react with O2 to give O2. The Authors explain this discrepancy with differences existing between brain and heart mitochondria (Cocheme and Murphy, 2008; Drechsel and Patel, 2009). The involvement of mitochondrial enzymes other than Complex I and III (VDAC and Cytb5, located at the external mitochondrial membrane) remains controvertial (Shimada et al., 2009; Nikiforova et al., 2014) and potentially excluded by the recent observation that the main site of PQ reduction is inside mitochondria (Nikiforova et al., 2014).
General characteristics of other mitochondrial redox cyclers
Other mitochondrial redox cyclers include two other bipyridyl herbicides, diquat and benzyl viologen (Figure 4 A and B). These share common structural features with paraquat (Figure A.27C): all compounds are composed of two aromatic rings containing a positively charged nitrogen and are thus good electron acceptors and redox cyclers (Drechsel and Patel, 2009; Sandy et al., 1986).
Fig. 4. Molecular structures of: (A) diquat, (B) benzyl viologen, (C) paraquat (Copyright Drechsel and Patel, 2009, Fig. 1. Published by Oxford University Press on behalf of the Society of Toxicology)
Quinones (i.e. menadione, Adriamycin) and nitroaromatic compounds (i.e. nitrofurantoin) also radicalise following one electron reduction by mitochondrial reductases (complex I and III and external mitochondria NADH-oxidoreductase) establishing a redox cycle (Frei et al., 1986; Nikiforova et al., 2014). Intriguingly, free cytosolic dopamine spontaneously oxidises to produce different quinones like dopamine-o-quinone and aminochrome. Aminochrome can undergo a one-electron reduction by NAD (P)H flavoproteins generating a leukoaminochrome-o-semiquinone radical and giving rise to redox cycle with production of superoxide anion (Zoccarato et al., 2005; Munoz et al., 2012).
Fig. 5 One electron reduction of aminochrome (adapted from Mu~ noz et al., 2012, fig. 6, CC-BY) Aminochrome has been recently suggested to play a role in the death of dopaminergic neurons containing neuromelanin triggering oxidative stress/mitochondrial dysfunction, the formation of a-synuclein and impaired protein degradation (Sandy et al., 1986; Drechsel and Patel, 2009).

References:
Bonila E, Medina-Leendertz S, Villalobos V, Molero L, Bohorquez A, 2006. Paraquat-induced oxidative stress in Drosophila melanogaster: effects of melatonin, glutathione, serotonin, minocycline, lipoic acid and ascorbic acid. Neurochemical Research, 31, 1425–1432.
Brand MD, 1995. Measurement of mitochondrial protonmotive force. In: Brown GC and Cooper CE (eds.). ‘‘Bioenergetics—A Practical Approach.’’ Energy Dispersive Spectroscopy. IRL Press, Oxford, pp. 39–62.
Brand MD. Mitochondrial generation of superoxide and hydrogen peroxide as the source of mitochondrial redox signaling. Free Radic Biol Med. 2016 Nov;100:14-31. doi: 10.1016/j.freeradbiomed.2016.04.001. Epub 2016 Apr 13. PMID: 27085844.
Brand MD. The sites and topology of mitochondrial superoxide production. Exp Gerontol. 2010 Aug;45(7-8):466-72. doi: 10.1016/j.exger.2010.01.003. Epub 2010 Jan 11. PMID: 20064600; PMCID: PMC2879443.
Bus JS, Aust SD, Gibson JE. Superoxide- and singlet oxygen-catalyzed lipid peroxidation as a possible mechanism for paraquat (methyl viologen) toxicity. Biochem Biophys Res Commun. 1974 Jun 4;58(3):749-55. doi: 10.1016/s0006-291x(74)80481-x. PMID: 4365647.
Bus JS, Gibson JE. Paraquat: model for oxidant-initiated toxicity. Environ Health Perspect. 1984 Apr;55:37-46. doi: 10.1289/ehp.845537. PMID: 6329674; PMCID: PMC1568364.
Cadenas E, Boveris A, Ragan CI, Stoppani AO. Production of superoxide radicals and hydrogen peroxide by NADH-ubiquinone reductase and ubiquinol-cytochrome c reductase from beef-heart mitochondria. Arch Biochem Biophys. 1977 Apr 30;180(2):248-57. doi: 10.1016/0003-9861(77)90035-2. PMID: 195520.
Cardol P, 2011. Mitochondrial NADH: ubiquinone oxidoreductase (complex I) in eukaryotes: a highly conserved subunit composition highlighted by mining of protein databases. Biochimica et Biophysica Acta, 1807, 1390–1397.
Castello PR, Drechsel DA, Patel M, 2007. Mitochondria are a major source of paraquat-induced reactive oxygen species production in the brain. Journal of Biological Chemistry, 282, 14186–14193. http://www.jbc.org/content/282/19/14186.full.pdf Fig 2, p.14188.
Cocheme HM, Murphy MP, 2008. Complex I is the major site of mitochondrial superoxide production by paraquat. Journal of Biological Chemistry, 283, 1786–1798.
Cocheme HM, Murphy MP, 2009. Chapter 22 The uptake and interactions of the redox cycler paraquat with mitochondria. Methods in Enzymology, 456, 395–417. doi: 10.1016/S0076-6879(08)04422-4
Cohen GM, d’Arcy Doherty M, 1987. Free radical mediated cell toxicity by redox cycling chemicals. British Journal of Cancer. Supplement, 8, 46–52.
Choi WS, Kruse SE, Palmiter R, Xia Z, 2008. Mitochondrial complex I inhibition is not required for dopaminergic neuron death induced by rotenone, MPP, or paraquat. Proceedings of the National Academy of Sciences, 105, 15136–15141.
Dranka BP, Zielinka J, Kanthasamy AG, Kalyanaraman B, 2012. Alterations in bioenergetics function induced by Parkinson’s disease mimetic compounds: lack of correlation with superoxide generation. Journal of Neurochemistry, 122, 941–951.
Drechsel DA, Patel M, 2009. Differential contribution of the mitochondrial respiratory chain complexes to reactive oxygen species production by redox cycling agents implicated in parkinsonism. Toxicological Sciences, 112(2), 427–434. http://doi.org/10.1093/toxsci/kfp223
Drechsel DA, Patel M. Chapter 21 Paraquat-induced production of reactive oxygen species in brain mitochondria. Methods Enzymol. 2009a;456:381-93. doi: 10.1016/S0076-6879(08)04421-2. PMID: 19348900.
Dröse S, Bleier L, Brandt U. A common mechanism links differently acting complex II inhibitors to cardioprotection: modulation of mitochondrial reactive oxygen species production. Mol Pharmacol. 2011 May;79(5):814-22. doi: 10.1124/mol.110.070342. Epub 2011 Jan 28. PMID: 21278232.
Dröse S, Brandt U. The mechanism of mitochondrial superoxide production by the cytochrome bc1 complex. J Biol Chem. 2008 Aug 1;283(31):21649-54. doi: 10.1074/jbc.M803236200. Epub 2008 Jun 3. PMID: 18522938.
Dröse S, Hanley PJ, Brandt U. Ambivalent effects of diazoxide on mitochondrial ROS production at respiratory chain complexes I and III. Biochim Biophys Acta. 2009 Jun;1790(6):558-65. doi: 10.1016/j.bbagen.2009.01.011. Epub 2009 Feb 6. PMID: 19364480.
Dutton PL, Moser CC, Sled VD, Daldal F, Ohnishi T. A reductant-induced oxidation mechanism for complex I. Biochim Biophys Acta. 1998 May 6;1364(2):245-57. doi: 10.1016/s0005-2728(98)00031-0. PMID: 9593917.
Erecińska M, Wilson DF. The effect of antimycin A on cytochromes b561, b566, and their relationship to ubiquinone and the iron-sulfer centers S-1 (+N-2) and S-3. Arch Biochem Biophys. 1976 May;174(1):143-57. doi: 10.1016/0003-9861(76)90333-7. PMID: 180891.
Ferguson SJ, 1994. Similarities between mitochondrial and bacterial electron transport with particular reference to the action of inhibitors. Biochemical Society Transactions, 22, 181–193. http://www.ncbi.nlm.nih.gov/pubmed/ 8206221
Filograna R, Godena VK, Sanchez-Martinez A, Ferrari E, Casella L, Beltramini M, Bubacco L, Whitworth AJ, Bisaglia M, 2016. SOD-mimetic M40403 is protective in cell and fly models of paraquat toxicity: implications for Parkinson disease. Journal of Biological Chemistry.
Friedrich T, van Heek P, Leif H, Ohnishi T, Forche E, Kunze B, Jansen R, TrowitzschKienast W, Hofle G, Reichenbach H, 1994. Two binding sites of inhibitors in NADH: ubiquinone oxidoreductase (complex I). Relationship of one site with the ubiquinone-binding site of bacterial glucose: ubiquinone oxidoreductase. European Journal of Biochemistry, 219, 691–698.
Frei B, Winterhalter KH, Richter C, 1986. Menadione- (2-methyl-1,4-naphthoquinone-) dependent enzymatic redox cycling and calcium release by mitochondria. Biochemistry, 25, 4438–4443.
Fussell KC, Udasin RG, Gray JP, Mishin V, Smith PJ, Heck DE, Laskin JD. Redox cycling and increased oxygen utilization contribute to diquat-induced oxidative stress and cytotoxicity in Chinese hamster ovary cells overexpressing NADPH-cytochrome P450 reductase. Free Radic Biol Med. 2011 Apr 1;50(7):874-82. doi: 10.1016/j.freeradbiomed.2010.12.035.
Gabaldon T, Rainey D, Huynen MA, 2005. Tracing the evolution of a large protein complex in the eukaryotes, NADH:ubiquinone oxidoreductase (Complex I). Journal of Molecular Biology, 348, 857–870.
Gardner PR, 2002. Aconitase: sensitive target and measure of superoxide. Methods in Enzymology, 349, 9–23.
Greenamyre JT, Sherer TB, Betarbet R, and Panov AV, 2001. Critical review Complex I and Parkinson’s Disease. Life, 52, 135–141.
Grivennikova VG, Vinogradov AD, 2013. Mitochondrial production of reactive oxygen species. Biochemistry (Mosc), 78, 1490–1511.
Guillaud F, Dröse S, Kowald A, Brandt U, Klipp E. Superoxide production by cytochrome bc1 complex: a mathematical model. Biochim Biophys Acta. 2014 Oct;1837(10):1643-52. doi: 10.1016/j.bbabio.2014.05.358. Epub 2014 Jun 7. PMID: 24911293.
Handy DE, Loscalzo J. Redox regulation of mitochondrial function. Antioxid Redox Signal. 2012 Jun 1;16(11):1323-67. doi: 10.1089/ars.2011.4123. Epub 2012 Feb 3. PMID: 22146081; PMCID: PMC3324814.
Hassan HM. Exacerbation of superoxide radical formation by paraquat. Methods Enzymol. 1984;105:523-32. doi: 10.1016/s0076-6879(84)05072-2. PMID: 6328203.
Hassinen I, 2007. Regulation of mitochondrial respiration in heart muscle. In: Schaffer S. (ed.). Mitochondria– The Dynamic Organelle. Springer ISBN-13: 978-0-387-69944-8.
Kappus H, 1986. Overview of enzyme systems involved in bio-reduction of drugs and in redox cycling. Biochemical Pharmacology, 35, 1–6.
Kowaltowski AJ, de Souza-Pinto NC, Castilho RF, Vercesi AE. Mitochondria and reactive oxygen species. Free Radic Biol Med. 2009 Aug 15;47(4):333-43. doi: 10.1016/j.freeradbiomed.2009.05.004. Epub 2009 May 8. PMID: 19427899.
Lambert AJ, Brand MD. Inhibitors of the quinone-binding site allow rapid superoxide production from mitochondrial NADH:ubiquinone oxidoreductase (complex I). J Biol Chem. 2004 Sep 17;279(38):39414-20. doi: 10.1074/jbc.M406576200. Epub 2004 Jul 15. PMID: 15262965.
Lim LO, Bortell R, Neims AH, 1986. Nitrofurantoin inhibition of mouse liver mitochondrial respiration involving NAD-linked substrates. Toxicology and Applied Pharmacology, 84, 493–499.
Lin MT, Beal MF. Mitochondrial dysfunction and oxidative stress in neurodegenerative diseases. Nature. 2006 Oct 19;443(7113):787-95. doi: 10.1038/nature05292. PMID: 17051205.
Lopert P, Day BJ, Patel M, 2012. Thioredoxin reductase deficiency potentiates oxidative stress, mitochondrial dysfunction and cell death in dopaminergic cells. Public Library of Science (PLoS ONE), 7, e50683. L€ ummen P, 1998. Complex I inhibitors as insecticides and acaricides. Biochimica et Biophysica Acta, 1364, 287–296.
Kirby K, Hu J, Hilliker AJ, Phillips JP, 2002. RNA interference-mediated silencing of Sod2 in Drosophila leads toearly adult-onset mortality and elevated endogenous oxidative stress. Proceedings of the National Academy of Sciences of the United States of America, 99, 16162–16167.
Mayhew SG. The redox potential of dithionite and SO-2 from equilibrium reactions with flavodoxins, methyl viologen and hydrogen plus hydrogenase. Eur J Biochem. 1978 Apr 17;85(2):535-47. doi: 10.1111/j.1432-1033.1978.tb12269.x. PMID: 648533.
Mason RP, 1990. Redox cycling of radical anion metabolites of toxic chemicals and drugs and the Marcus theory of electron transfer. Environmental Health Perspectives, 87, 237–243.
McCord JM and Fidovich I, 1968. The reduction of cytochrome c by milk xanthine oxidase. Journal of Biological Chemistry, 243, 5733–5760.
Medvedev ES, Couch VA, Stuchebrukhov AA. Determination of the intrinsic redox potentials of FeS centers of respiratory complex I from experimental titration curves. Biochim Biophys Acta. 2010 Sep;1797(9):1665-71. doi: 10.1016/j.bbabio.2010.05.011. Epub 2010 Jun 1. PMID: 20513348; PMCID: PMC4220741.
Miwa S, St-Pierre J, Partridge L, Brand MD. Superoxide and hydrogen peroxide production by Drosophila mitochondria. Free Radic Biol Med. 2003 Oct 15;35(8):938-48. doi: 10.1016/s0891-5849(03)00464-7. PMID: 14556858.
Minakata K, Suzuki O, Asano M. Rapid quantitative analysis of paraquat by electron spin resonance spectroscopy. Forensic Sci Int. 1988 May;37(3):215-22. doi: 10.1016/0379-0738(88)90187-9. PMID: 2841209.
Mockett RJ, Bayne AC, Kwong LK, Orr WC, Sohal RS, 2003. Ectopic expression of catalase in Drosophila mitochondria increases stress resistance but not longevity. Free Radical Biology and Medicine, 34, 207–217.
Munoz P, Huenchuguala S, Paris I, Segura-Aguilar J, 2012. Dopamine oxidation and autophagy. Journal of Parkinson’s Disease, 2012, 920953. https://www.researchgate.net/publication/230830981_Dopamine_ Oxidation_and_Autophagy P.6, Fig. 6
Murphy MP, Smith RA, 2007. Targeting antioxidants to mitochondria by conjugation to lipophilic cations. Annual. Review of Pharmacology and Toxicology, 47, 629–656.
Nikiforova AB, Saris NE, Kruglov AG, 2014. External mitochondrial NADH-dependent reductase of redox cyclers: VDAC1 or Cyb5R3? Free Radical Biology and Medicine, 74, 74–84.
Okun JG, L€ ummen P, Brandt U, 1999. Three classes of inhibitors share a common binding domain in mitochondrial Complex I (NADH:Ubiquinone Oxidoreductase). Journal of Biological Chemistry, 274, 2625–2630. doi:10.1074/ jbc.274.5.2625
Ohnishi T. Iron-sulfur clusters/semiquinones in complex I. Biochim Biophys Acta. 1998 May 6;1364(2):186-206. doi: 10.1016/s0005-2728(98)00027-9. PMID: 9593887.
Quinlan CL, Gerencser AA, Treberg JR, Brand MD. The mechanism of superoxide production by the antimycin-inhibited mitochondrial Q-cycle. J Biol Chem. 2011 Sep 9;286(36):31361-72. doi: 10.1074/jbc.M111.267898. Epub 2011 Jun 27. PMID: 21708945; PMCID: PMC3173136.
Quinlan CL, Goncalves RL, Hey-Mogensen M, Yadava N, Bunik VI, Brand MD. The 2-oxoacid dehydrogenase complexes in mitochondria can produce superoxide/hydrogen peroxide at much higher rates than complex I. J Biol Chem. 2014 Mar 21;289(12):8312-25. doi: 10.1074/jbc.M113.545301. Epub 2014 Feb 10. PMID: 24515115; PMCID: PMC3961658.
Quinlan CL, Treberg JR, Perevoshchikova IV, Orr AL, Brand MD. Native rates of superoxide production from multiple sites in isolated mitochondria measured using endogenous reporters. Free Radic Biol Med. 2012 Nov 1;53(9):1807-17. doi: 10.1016/j.freeradbiomed.2012.08.015. Epub 2012 Aug 17. PMID: 22940066; PMCID: PMC3472107.
Rodriguez-Rocha H, Garcia-Garcia A, Pickett C, Li S, Jones J, Chen H, Webb B, Choi J, Zhou Y, Zimmerman MC, Franco R, 2013. Compartmentalized oxidative stress in dopaminergic cell death induced by pesticides and complex I inhibitors: distinct roles of superoxide anion and superoxide dismutases. Free Radical Biology and Medicine, 0, 370–383.
Sandy MS, Moldeus P, Ross D, Smith MT, 1986. Role of redox cycling and lipid peroxidation in bipyridyl herbicide cytotoxicity. Studies with a compromised isolated hepatocyte model system. Biochemical Pharmacology, 35, 3095–3101.
Sarewicz M, Borek A, Cieluch E, Swierczek M, Osyczka A. Discrimination between two possible reaction sequences that create potential risk of generation of deleterious radicals by cytochrome bc₁. Implications for the mechanism of superoxide production. Biochim Biophys Acta. 2010 Nov;1797(11):1820-7. doi: 10.1016/j.bbabio.2010.07.005. Epub 2010 Jul 15. PMID: 20637719; PMCID: PMC3057645.
Sawyer DT, Valentine JS, 1981. How super is superoxide? Accounts of Chemical Research, 14, 393–400.
Selivanov VA1, Votyakova TV, Pivtoraiko VN, Zeak J, Sukhomlin T, Trucco M, Roca J, Cascante M, 2011. Reactive oxygen species production by forward and reverse electron fluxes in the mitochondrial respiratory chain. PLOS Computational Biology, 7, e1001115. doi: 10.1371/journal.pcbi.1001115
Sharma LK, LuJ, Bai Y. Mitochondrial respiratory complex I: structure, function and implication in human diseases. Curr Med Chem. 2009;16(10):1266-77. doi: 10.2174/092986709787846578. PMID: 19355884; PMCID: PMC4706149.
Shimada H, Hirai K, Simamura E, Hatta T, Iwakiri H, Mizuki K et al., 2009. Paraquat toxicity induced by voltage- dependent anion channel 1 acts as an NADH-dependent oxidoreductase. Journal of Biological Chemistry, 284, 28642–28649.
Schweiger, Jeschke, 2001. Principles of Pulse Electron Paramagnetic Resonance. Oxford University Press.
Sturtz LA, Culotta VC, 2002. Superoxide dismutase null mutants of baker’s yeast, Saccharomyces cerevisiae. Methods in Enzymology, 349, 167–172.
Thor H, Smith MT, Hartzell P, Bellomo G, Jewell SA, Orrenius S. The metabolism of menadione (2-methyl-1,4-naphthoquinone) by isolated hepatocytes. A study of the implications of oxidative stress in intact cells. J Biol Chem. 1982 Oct 25;257(20):12419-25. PMID: 6181068.
Tien Nguyen-nhu N, Knoops B, 2003. Mitochondrial and cytosolic expression of human peroxiredoxin 5 in Saccharomyces cerevisiae protect yeast cells from oxidative stress induced by paraquat. Federation of the European Biochemical Societies’s Letters (FEBS), 544, 148–152.
Trumpower BL, 1990. Cytochrome bc1 complexes of microorganisms. Microbiol Reviews, 54, 101–129.
Turrens JF, Alexandre A, Lehninger AL. Ubisemiquinone is the electron donor for superoxide formation by complex III of heart mitochondria. Arch Biochem Biophys. 1985 Mar;237(2):408-14. doi: 10.1016/0003-9861(85)90293-0. PMID: 2983613.
Turrens JF, Boveris A. Generation of superoxide anion by the NADH dehydrogenase of bovine heart mitochondria. Biochem J. 1980 Nov 1;191(2):421-7. doi: 10.1042/bj1910421. PMID: 6263247; PMCID: PMC1162232.
Ullrich V, Schildknecht S. Sensing hypoxia by mitochondria: a unifying hypothesis involving S-nitrosation. Antioxid Redox Signal. 2014 Jan 10;20(2):325-38. doi: 10.1089/ars.2012.4788. Epub 2012 Sep 11. PMID: 22793377.
Van Remmen H, Qi W, Sabia M, Freeman G, Estlack L, Yang H, Mao Guo Z, Huang TT, Strong R, Lee S, Epstein CJ, Richardson A, 2004. Multiple deficiencies in antioxidant enzymes in mice result in a compound increase in sensitivity to oxidative stress. Free Radical Biology and Medicine, 36, 1625–1634.
Vanfleteren JR, 1993. Oxidative stress and ageing in Caenorhabditis elegans. Biochemical Journal, 292, 605–608.
Verkhovskaya ML, Belevich N, Euro L, Wikström M, Verkhovsky MI. Real-time electron transfer in respiratory complex I. Proc Natl Acad Sci U S A. 2008 Mar 11;105(10):3763-7. doi: 10.1073/pnas.0711249105. Epub 2008 Mar 3. PMID: 18316732; PMCID: PMC2268814.
Vogel RO, van den Brand MA, Rodenburg RJ, van den Heuvel LP, Tsuneoka M, Smeitink JA, Nijtmans LG, 2007. Investigation of the complex I assembly chaperones B17.2L and NDUFAF1 in a cohort of CI deficient patients. Molecular Genetics and Metabolism, 91, 176–182.
Votyakova TV, Reynolds IJ. DeltaPsi(m)-Dependent and -independent production of reactive oxygen species by rat brain mitochondria. J Neurochem. 2001 Oct;79(2):266-77. doi: 10.1046/j.1471-4159.2001.00548.x. PMID: 11677254.
Wong HS, Dighe PA, Mezera V, Monternier PA, Brand MD. Production of superoxide and hydrogen peroxide from specific mitochondrial sites under different bioenergetic conditions. J Biol Chem. 2017 Oct 13;292(41):16804-16809. doi: 10.1074/jbc.R117.789271. Epub 2017 Aug 24. PMID: 28842493; PMCID: PMC5641882.
Zhang H, Osyczka A, Dutton PL, Moser CC. Exposing the complex III Qo semiquinone radical. Biochim Biophys Acta. 2007 Jul;1767(7):883-7. doi: 10.1016/j.bbabio.2007.04.004. Epub 2007 May 1. PMID: 17560537; PMCID: PMC3554237.
Zhang L, Yu L, Yu CA. Generation of superoxide anion by succinate-cytochrome c reductase from bovine heart mitochondria. J Biol Chem. 1998 Dec 18;273(51):33972-6. doi: 10.1074/jbc.273.51.33972. PMID: 9852050.